Regulon: PurR regulon
Organism: Paenibacillus sp. JDR-2
Source: RegPrecise 3
Regulator type: Transcription factor
Regulation mode: repressor
Size: 7 genes in 3 operons
Method: comparative genomics reconstruction; positions are relative to the first gene's start codon
Biological process: Purine metabolism
Effector: 5-phosphoribosyl 1-pyrophosphate
Regulator family: PurR
Regulator locus tag: Pjdr2_0032
Regulog: PurR - Bacillales

Regulated operons:
Operon purR-yabJ
  Site: AAATCCGTATAAAA-(17)-TATTATTCGGATTT at -61 (score 9.1)
  purR (Pjdr2_0032): Transcriptional repressor of the purine biosinthesis, PurR family
  yabJ (Pjdr2_0033): Translation initiation inhibitor, yjgF family
Operon purA
  Site: ATATCCGAACAATT-(16)-AATTGTTCGTTTTT at -187 (score 9.6)
  purA (Pjdr2_6258): Adenylosuccinate synthetase (EC 6.3.4.4)
Operon purE-purK-purB-purC
  Site: AAAAACGAACTTTA-(17)-TAATGTTCGTATTT at -411 (score 9.6)
  purE (Pjdr2_0860): Phosphoribosylaminoimidazole carboxylase catalytic subunit (EC 4.1.1.21)
  purK (Pjdr2_0861): Phosphoribosylaminoimidazole carboxylase ATPase subunit (EC 4.1.1.21)
  purB (Pjdr2_0862): Adenylosuccinate lyase (EC 4.3.2.2)
  purC (Pjdr2_0863): Phosphoribosylaminoimidazole-succinocarboxamide synthase (EC 6.3.2.6)
